Reaction: N-acetyl-D-glucosamine (MNXM1105935) + 1,6-anhydrous-N-Acetylmuramate (MNXM90585) = N-Acetyl-D-glucosamine(anhydrous)N-Acetylmuramic acid (MNXM3060) + H2O (WATER)
Mass and charge balanced.
Compounds:
- N-acetyl-D-glucosamine (MNXM1105935; chebi:506227), C8H15NO6, charge 0, SMILES CC(=O)N[C@H]1C(O)O[C@H](CO)[C@@H](O)[C@@H]1O
- 1,6-anhydrous-N-Acetylmuramate (MNXM90585; biggM:anhm), C11H16NO7, charge -1, SMILES CC(=O)NC1=COC(CO)C(O)C1OC(C)C(=O)[O-]
- N-Acetyl-D-glucosamine(anhydrous)N-Acetylmuramic acid (MNXM3060; biggM:anhgm), C19H29N2O12, charge -1, SMILES CC(=O)NC1=COC(CO)C(OC2OC(CO)C(O)C(O)C2NC(C)=O)C1OC(C)C(=O)[O-]
- H2O (WATER; mnx:WATER), H2O, charge 0, SMILES [H]O[H]

The same reaction in each source database:
- BiGG: N-Acetyl-D-glucosamine + 1,6-anhydrous-N-Acetylmuramate = N-Acetyl-D-glucosamine(anhydrous)N-Acetylmuramic acid + H2O H2O
- ModelSEED: H2O + N-Acetyl-D-glucosamine(anhydrous)N-Acetylmuramic acid = N-Acetyl-D-glucosamine + 1,6-anhydrous-N-Acetylmuramate

Names: N-Acetyl-D-glucosamine(anhydrous)N-Acetylmuramyl beta -1,4-N-acetylglucosaminidase; AGMH

Source identifiers: BiGG AGMH, ModelSEED rxn08080
MetaNetX MNXR190619
